Pathway figure: Dkk3 gene encodes a vital intracellular regulator of cell proliferation
Paper: The Dkk3 gene encodes a vital intracellular regulator of cell proliferation. Jack L. Leonard, et al. PLoS One. 2017;12(7):e0181724. PMC5524345, F9
Possible Homo sapiens genes, matched automatically to the figure's text: CDH1, CTNNB1, APC, LRP6, LRP5
Possible Mus musculus genes, matched automatically to the figure's text: Cdh1, Ctnnb1, Apc, Lrp6, Lrp5

Caption: DSH, Disheveled; GSK-3, Glycogen synthase kinase 3 beta; CK1, Casein kinase 1; PP2A, Protein Phosphatase 2A; APC, Adenomatous Polyposis Coli; ß-TrCP, ß-Transducin Repeat-Containing Protein; Ub, ubiquitin.
